A biosynthetic gene cluster
Organism: Streptomyces sp. RK95-74 (NCBI taxon 1934390)
Biosynthetic class: PKS; other
Locus: LC208004.1, positions 1987-185326. Evidence linking the locus to the compound: Heterologous expression
Annotation: completeness unknown, quality questionable.

Genes, in cluster order
- nmdA (BAW35598.1): putative methylmalonic acid semialdehyde dehydrogenase. predicted role: biosynthetic, additional; domains Aldedh
- nmdB (BAW35599.1): hypothetical protein
- nmdC (BAW35600.1): putative integral membrane protein
- nmdD (BAW35601.1): putative type II TE. predicted role: biosynthetic, additional; domain order Thioesterase
- nmdE (BAW35602.1): putative transcriptional regulator. predicted role: regulatory
- nmdF (BAW35603.1): putative DNA-binding response regulator. predicted role: regulatory
- nmdG (BAW35604.1): putative two-component system sensor kinase. predicted role: regulatory
- nmdH (BAW35605.1): hypothetical protein
- nmdI (BAW35606.1): putative membrane protein
- nmdJ (BAW35607.1): putative membrane protein
- nmd1 (BAW35608.1): modular polyketide synthase. predicted role: biosynthetic; domain order PKS_PP - PKS_KS(Modular-KS) - PKS_AT - PKS_KR - PKS_PP - PKS_KS(Modular-KS) - PKS_AT - PKS_DH - PKS_KR - PKS_PP - PKS_KS(Modular-KS) - PKS_AT - PKS_KR - PKS_PP - PKS_KS(Modular-KS) - PKS_AT - PKS_KR - ACP - PKS_KS(Modular-KS) - PKS_AT - PKS_KR - ACP - PKS_KS(Modular-KS) - PKS_AT - PKS_DH - PKS_KR - PKS_PP - PKS_KS(Modular-KS) - PKS_AT - PKS_KR - PKS_PP - PKS_KS(Modular-KS) - PKS_AT - PKS_DHt - PKS_KR - PKS_PP - PKS_Docking_Cterm
- nmd2 (BAW35609.1): modular polyketide synthase. predicted role: biosynthetic; domain order PKS_Docking_Nterm - PKS_KS(Modular-KS) - PKS_AT - PKS_DH - PKS_ER - PKS_KR - PKS_PP - PKS_KS(Modular-KS) - PKS_AT - PKS_KR - ACP - PKS_Docking_Cterm
- nmd3 (BAW35610.1): modular polyketide synthase. predicted role: biosynthetic; domain order PKS_KS(Modular-KS) - PKS_AT - PKS_KR - ACP - PKS_KS(Modular-KS) - PKS_AT - PKS_DH - PKS_KR - PKS_PP - PKS_KS(Modular-KS) - PKS_AT - PKS_KR - ACP - PKS_KS(Modular-KS) - PKS_AT - PKS_DH - PKS_KR - ACP - PKS_Docking_Cterm
- nmd4 (BAW35611.1): modular polyketide synthase. predicted role: biosynthetic; domain order PKS_Docking_Nterm - PKS_KS(Modular-KS) - PKS_AT - PKS_KR - ACP - PKS_Docking_Cterm
- nmd5 (BAW35612.1): modular polyketide synthase. predicted role: biosynthetic; domain order PKS_Docking_Nterm - PKS_KS(Modular-KS) - PKS_AT - PKS_KR - PKS_PP - PKS_KS(Modular-KS) - PKS_AT - PKS_DH - PKS_KR - PKS_PP - PKS_KS(Modular-KS) - PKS_AT - PKS_DH - PKS_KR - PKS_PP - PKS_Docking_Cterm
- nmd6 (BAW35613.1): modular polyketide synthase. predicted role: biosynthetic; domain order PKS_Docking_Nterm - PKS_KS(Modular-KS) - PKS_AT - PKS_DH - PKS_KR - PKS_PP - PKS_KS(Modular-KS) - PKS_AT - PKS_DH - PKS_KR - ACP - PKS_KS(Modular-KS) - PKS_AT - PKS_DH - PKS_KR - PKS_PP - PKS_Docking_Cterm
- nmd7 (BAW35614.1): modular polyketide synthase. predicted role: biosynthetic; domain order PKS_Docking_Nterm - PKS_KS(Modular-KS) - PKS_AT - PKS_KR - PKS_PP - PKS_KS(Modular-KS) - PKS_AT - PKS_KR - ACP - PKS_Docking_Cterm
- nmd8 (BAW35615.1): modular polyketide synthase. predicted role: biosynthetic; domain order PKS_Docking_Nterm - PKS_KS(Modular-KS) - PKS_AT - PKS_DH - PKS_KR - PKS_PP - PKS_KS(Modular-KS) - PKS_AT - PKS_DH - PKS_ER - PKS_KR - ACP - PKS_KS(Modular-KS) - PKS_AT - PKS_DH - PKS_KR - PKS_PP - PKS_Docking_Cterm
- nmd9 (BAW35616.1): modular polyketide synthase. predicted role: biosynthetic; domain order PKS_Docking_Nterm - PKS_KS(Modular-KS) - PKS_AT - PKS_DH - PKS_KR - PKS_PP - PKS_KS(Modular-KS) - PKS_AT - PKS_DH - PKS_KR - PKS_PP - PKS_KS(Modular-KS) - PKS_AT - PKS_DH - PKS_KR - PKS_PP - PKS_KS(Modular-KS) - PKS_AT - PKS_DH - PKS_KR - PKS_PP - Thioesterase
- nmdK (BAW35617.1): putative acyl transferase. predicted role: biosynthetic, additional; domain order PKS_AT
- nmdL (BAW35618.1): putative ABC-2 type transporter
- nmdM (BAW35619.1): putative ABC transporter. predicted role: transport
- nmdN (BAW35620.1): putative type II TE. predicted role: biosynthetic, additional; domain order Thioesterase
- nmdO (BAW35621.1): putative acyl CoA ligase. predicted role: biosynthetic, additional; domain order AMP-binding
- nmdP (BAW35622.1): putative amino oxidase
- nmdQ (BAW35623.1): putative LuxR family transcriptional regulator. predicted role: regulatory
- nmdR (BAW35624.1): putative sulfotransferase
- nmdS (BAW35625.1): putative amidinohydrolase

References: PMID 28133950

This cluster makes neomediomycin B (MIBiG BGC0002357).

Compounds
- neomediomycin B: SMILES CC(C=CC(=O)O)=CC=CC=CC=CCCC=C[C@H](C)[C@H](O)[C@@H](C)[C@H](O)C=CC=CC=CC=CC=CC[C@H](O)[C@@H](C)C(=O)C[C@H](O)C[C@H](O)C=CC[C@@H](O)C[C@@H](O)CCC[C@@H](O)C[C@H](O)C=CC[C@H](O)C[C@H](O)C[C@H](C)C=CC[C@H](O)CCCN; database ids npatlas:NPA032848